A compound

## Properties
  Formula: C19H12Cl3N3OS
  Exact mass: 434.9767
  Mol weight: 436.7421

The compound described above: CITCO
KEGG compound C15639
Also called: 6-(4-Chlorophenyl)imidazo[2,1-b][1,3]thiazole-5-carbaldehyde O-(3,4-dichlorobenzyl)oxime

## Cross-references
  CAS: 338404-52-7
  PubChem: 17396629
  PDB-CCD: CID[PDBj]
  NIKKAJI: J1.910.910K
